# nemR regulon

Organism: Escherichia coli str. K-12 substr. MG1655
Source: Abasy Atlas

Repressed targets (3):
- gloA (b1651), glyoxalase I: strong evidence
- nemA (b1650), N-ethylmaleimide reductase, FMN-linked: strong evidence
- nemR (b1649), NemR DNA-binding transcriptional repressor: strong evidence

Regulator gene: b1649, DNA-binding transcriptional repressor NemR
